Pyrimidine Biosynthesis in Homo sapiens
Subsystem of RECON1, a genome-scale metabolic model of Homo sapiens. It holds 8 reactions and 6 genes.

- 2 ATP + L-Glutamine + H2O + Bicarbonate => 2 ADP + Carbamoyl phosphate + L-Glutamate + 2 H+ + Phosphate in the cytosol. Carbamoyl-phosphate synthase (glutamine-hydrolysing) (EC 6.3.5.5), encoded by CAD.
- L-Aspartate + Carbamoyl phosphate <=> N-Carbamoyl-L-aspartate + H+ + Phosphate in the cytosol. Aspartate carbamoyltransferase (EC 2.1.3.2), encoded by CAD.
- (S)-Dihydroorotate + H2O <=> N-Carbamoyl-L-aspartate + H+ in the cytosol. Dihydroorotase (EC 3.5.2.3), encoded by CAD.
- ATP + L-Glutamine + H2O + UTP => ADP + CTP + L-Glutamate + 2 H+ + Phosphate in the cytosol. CTP synthase (glutamine) (EC 6.3.4.2), encoded by CTPS2 or CTPS2.
- (S)-Dihydroorotate [cytosol] + Ubiquinone-10 [mitochondria] => Orotate [cytosol] + Ubiquinol-10 [mitochondria]. Dihydoorotic acid dehydrogenase (quinone10), encoded by DHODH.
- Orotidine 5'-phosphate + Diphosphate <=> Orotate + 5-Phospho-alpha-D-ribose 1-diphosphate in the cytosol. Orotate phosphoribosyltransferase (EC 2.4.2.10), encoded by UMPS.
- H+ + Orotidine 5'-phosphate => CO2 + UMP in the cytosol. Orotidine-5'-phosphate decarboxylase (EC 4.1.1.23), encoded by UMPS.
- ATP + Uridine => ADP + H+ + UMP in the cytosol. Uridine kinase  ATPUridine (EC 2.7.1.48, 2.7.1.213), encoded by UCK1 or UCK2.